TLE1
Organism: Homo sapiens

Complexes listed under this subunit:
1. Lef1-Tle1 complex: TLE1, LEF1 [Compleat; PMID 15768032]
2. NK-3-Groucho complex: TLE1, NKX3-1 [CORUM; PMID 10559189]
3. TLE1-TLE2 complex: TLE1, TLE2 [CORUM, Compleat; PMID 9874198]
4. HESX1-TLE1 complex: TLE1, HESX1 [CORUM, Compleat; PMID 11731482]
5. TBX20-TLE1 repressor complex: TLE1, TBX20 [CORUM; PMID 24024827]
6. OCT1-OBF1-DNA-TLE1 complex: POU2F1, TLE1, POU2AF1 [CORUM, Compleat; PMID 16103132]
7. TLE1 homodimer complex: TLE1 x2 [CORUM, PDB; PMID 9874198; PDB:4om2, PDB:1gxr, PDB:5mwj, PDB:2ce8, PDB:4om3, PDB:2ce9]